Relations of Homo sapiens PTK2 in Comparative Toxicogenomics Database, through Pathway Commons (part 1 of 3)
This database curates links between chemicals and genes. Its gene-to-gene pairs are inferred by rule, often only because both genes are linked to the same chemical, so the cited papers may not show a direct effect.

PTK2 catalyses a step that precedes the step catalysed by IL1B [PMID 21652541].
PTK2 changes the state of AKT1 [PMID 8978681, 9228007, 9445477, 9690513, 9722592, 10377409 and 1250 more]; ATM [PMID 12393500]; ATP5PF [PMID 15949477, 21652541]; BCL2 [PMID 17136320, 21652541]; BID [PMID 19464277, 21652541, 23660334]; CASP3 [PMID 19464277, 21652541, 23566959, 23660334, 26884717]; CEBPA [PMID 16226872]; GSN [PMID 19423619]; IL2 [PMID 21652541, 22429591]; MAPK1 [PMID 14975756, 22613215]; MAPK3 [PMID 14975756, 22613215]; MDM2 [PMID 12393500]; MMP2 [PMID 11929863, 17561096, 21652541]; MYL9 [PMID 1643115, 18835913]; PARP1 [PMID 18176112, 19561642, 21652541, 24100277]; PPP2R1A [PMID 21655183]; PRKDC [PMID 12393500]; PRNP [PMID 19697239, 21652541]; RARA [PMID 10374879]; RB1 [PMID 16226872]; TP53 [PMID 12393500, 17136320, 21652541, 22886373].
PTK2 controls consumption of ethanol [PMID 21652541].
PTK2 controls expression of CD38 [PMID 16226872]; IGFBP4 [PMID 12399409]; ITGAM [PMID 16226872]; MT2A [PMID 22613215]; PTEN [PMID 14975756, 22613215].
PTK2 controls production of reactive oxygen species [PMID 21652541].
PTK2 has its expression controlled by NOG [PMID 27188386]; PRKD2 [PMID 36740185]; VEGFA.
PTK2 has its state changed by A2M [PMID 17935960, 20138251, 25720493, 27262837]; ABCA1 [PMID 15983222, 20655299, 22022523, 35385781]; ABCB1 [PMID 9815696, 10617675, 10766178, 11502879, 11779855, 12379319 and 169 more]; ABCB6 [PMID 16124896, 17888894, 19464277, 21266531, 22440610, 22710416 and 2 more]; ABCC1 [PMID 9734658, 10428472, 10673743, 10721769, 10766178, 11027660 and 118 more]; ABCC10 [PMID 10075725, 10430095, 10516758, 10733772, 10822281, 11716366 and 20 more]; ABCC2 [PMID 9388267, 9706149, 9755104, 10811113, 10828028, 12606818 and 20 more]; ABCC4 [PMID 11832715, 11875713, 12632069, 16124896, 16601281, 17888894 and 10 more]; ABCG2 [PMID 8840993, 10766178, 11502879, 11779855, 12140745, 12379319 and 134 more]; ABCG5 [PMID 15696852, 35385781]; ABCG8 [PMID 15696852, 35385781]; ACE [PMID 12837940, 14738173, 16396944]; ACE2; ACHE [PMID 10534122, 11590188, 19070643, 19292871, 20338155, 20600172 and 3 more]; ACO2 [PMID 16124896, 17888894, 19464277, 22440610, 22710416, 23660334 and 1 more]; ADCYAP1 [PMID 7733904, 12826277, 19926922, 21933904, 23482746]; ADCYAP1R1 [PMID 19926922, 21933904, 23482746]; ADH1B [PMID 14722101, 15499379, 16814256]; ADH1C [PMID 14722101, 15138216, 16814256]; ADH4 [PMID 14722101, 16814256, 19182438]; ADIPOQ [PMID 9860891, 11335189, 11583108, 11875334, 12387416, 12402979 and 66 more]; ADRA1A [PMID 10640419, 11054866, 20030735, 29803841]; ADRA1B [PMID 10640419, 11054866, 20030735, 29803841]; ADRA1D [PMID 10640419, 11054866, 20030735, 29803841]; ADRA2A [PMID 10640419, 11054866, 20030735, 29803841].
PTK2 has its state changed by ADRA2B [PMID 10640419, 11054866, 20030735, 29803841]; ADRA2C [PMID 10640419, 11054866, 20030735, 29803841]; ADRB1 [PMID 11562432, 12761341, 12826277, 14502278, 14730417, 15060759 and 3 more]; ADRB2 [PMID 10516654, 10952688, 11562432, 12826277, 12837940, 12920204 and 10 more]; ADRB3 [PMID 10952688, 12826277, 14730417]; AGER [PMID 20372816, 35385781]; AGL [PMID 17065336, 17309078, 18973755, 19767878, 19892008, 20224876 and 9 more]; AGT [PMID 9388267, 9706149, 9755104, 10640419, 10811113, 10828028 and 32 more]; AGTR1 [PMID 16946128, 17680010, 19573573, 22273695, 24139157, 26599707 and 2 more]; AHCY [PMID 16715183, 18487201, 19343037, 20305681, 21237187, 31885769]; AHR [PMID 8738555, 16124896, 17065336, 17309078, 17669606, 17888894 and 20 more]; AKR1B1 [PMID 10766178, 11502879, 11779855, 12379319, 12628736, 12714334 and 104 more]; AKR1B10 [PMID 9175767, 10733934, 21187079]; AKR1C3 [PMID 9175767, 9860891, 10733934, 11181820, 11329530, 11335189 and 111 more]; AKR1C4 [PMID 21570127, 21933904, 23482746]; AKR7A2 [PMID 11181820, 11329530, 12140745, 12177198, 12472888, 12642403 and 61 more]; AKT1 [PMID 10075725, 10640419, 11054866, 14990993, 16094411, 21266360 and 3 more]; ALAD [PMID 16051694, 16341691, 16823075, 19515364, 20510440, 25003661 and 8 more]; ALB [PMID 11181820, 11329530, 11961005, 12177198, 12472888, 12642403 and 56 more]; ALDH1A1 [PMID 11369141, 12431242, 14519626, 15688020, 16168621, 16196285 and 20 more]; ALDH1A2 [PMID 10862743, 11369141, 12431242, 12547725, 14519626, 15688020 and 28 more]; ALDH1A3 [PMID 11369141, 12431242, 14519626, 15688020, 16168621, 16196285 and 25 more]; ALDH2 [PMID 10940605, 11488593, 14722101, 16322078, 16337876, 16814256 and 14 more]; ALK [PMID 21859094]; ALOX15 [PMID 11406566, 15574791].
PTK2 has its state changed by ALOX5 [PMID 10698703, 11181820, 11329530, 12177198, 12472888, 12642403 and 49 more]; ALPP [PMID 1495895, 22700542]; AMPD2 [PMID 11570579, 16469385, 17303086, 20063052, 25496463]; ANXA1 [PMID 12837940, 16396944, 21777521]; ANXA4 [PMID 24150977, 25846798]; AOC3 [PMID 11181820, 11329530, 12177198, 12472888, 12642403, 14505808 and 49 more]; APAF1; APEX1 [PMID 16124896, 17888894, 19464277, 22440610, 22710416, 23370007 and 2 more]; APOA1 [PMID 15983222, 19797938, 23041272, 25204422, 35385781]; APP [PMID 11181820, 11329530, 11488593, 12177198, 12192006, 12472888 and 77 more]; AQP7 [PMID 9766529, 11972053, 17520061, 18226606, 18316066, 22260869 and 3 more]; AQP9 [PMID 9734658, 9766529, 10428472, 10673743, 10721769, 11027660 and 115 more]; AR [PMID 16124896, 17325745, 17888894, 19464277, 22440610, 22710416 and 2 more]; ARG2 [PMID 26989813]; ARHGDIA [PMID 17264767]; ARSB [PMID 17879260, 29794138]; AS3MT [PMID 9766529, 15276415, 17520061, 18226606, 18316066, 19167414 and 18 more]; ATF3 [PMID 21205742]; ATG12 [PMID 25268046]; ATG16L1 [PMID 25268046]; ATG3 [PMID 25268046]; ATG5 [PMID 16124896, 16917840, 17888894, 18818525, 19464277, 22440610 and 6 more]; ATG7 [PMID 22343715]; ATOX1 [PMID 16672322, 25542178, 25562835, 32278528]; ATP13A2 [PMID 16124896, 17888894, 19464277, 22265822, 22440610, 22710416 and 2 more].
PTK2 has its state changed by ATP2B1 [PMID 10640419, 11054866, 16452157, 29803841]; ATP2B4 [PMID 10640419, 11054866, 16452157, 29803841]; ATP7A [PMID 11181820, 11329530, 11350187, 12177198, 12472888, 12642403 and 62 more]; ATP7B [PMID 12140745, 14660655, 16051694, 16549536, 16672322, 17640567 and 8 more]; AVP [PMID 12826277, 20683494]; AVPR2 [PMID 12826277, 20683494, 33638691]; B2M [PMID 16124896, 17888894, 19464277, 21864514, 22440610, 22710416 and 2 more]; BACH1 [PMID 28903495, 30738203, 36096218]; BAX [PMID 10534122, 11723234, 31885769]; BBOX1 [PMID 21439360, 32478940]; BCHE [PMID 10534122, 11590188, 19070643, 19292871, 20600172, 20711699 and 2 more]; BCL2 [PMID 8840993, 10534122, 11577002, 11723234, 12168106, 12170773 and 25 more]; BCL2L1 [PMID 8840993, 19047049, 19716835, 25408576]; BDKRB1 [PMID 10640419, 11054866, 29803841]; BDKRB2 [PMID 10640419, 11054866, 15363968, 17571167, 18054572, 29803841]; BDNF [PMID 9388267, 9706149, 9755104, 10811113, 10828028, 12606818 and 5 more]; BECN1 [PMID 16124896, 16917840, 17888894, 19464277, 22343715, 22440610 and 7 more]; BGN [PMID 11488593, 12140745, 14660655, 16322078, 16337876, 17263905 and 11 more]; BHLHE40 [PMID 22796345]; BICD1 [PMID 16946128, 17680010, 19573573, 22273695, 24139157, 26989813 and 2 more]; BID [PMID 19054763, 19423619]; BIRC5 [PMID 16497974, 17466271]; BMI1 [PMID 12140745, 14660655, 16124896, 17640567, 17888894, 18594523 and 8 more]; BMP15 [PMID 9860891, 11335189, 11583108, 11875334, 12387416, 12402979 and 51 more]; BMP2 [PMID 9860891, 11335189, 11583108, 11875334, 12387416, 12402979 and 54 more].
PTK2 has its state changed by BMP7 [PMID 20696222]; BRCA1 [PMID 16124896, 17888894, 19464277, 22192953, 22440610, 22710416 and 2 more]; C5 [PMID 10640419, 11054866, 19284563, 19346296, 29803841]; CA1 [PMID 12107073, 15966574, 22523284, 23377617, 23720494, 27488460 and 1 more]; CA9 [PMID 21040473]; CALCA [PMID 12826277, 15297469, 17295025, 18463244]; CALY [PMID 10728402, 17136323, 18194434, 19135123, 19410601, 22987761 and 2 more]; CASP2 [PMID 22002103]; CASP3 [PMID 9642276, 16124896, 16443926, 16937080, 16945329, 17888894 and 6 more]; CASP8 [PMID 19097688, 20833157, 22002103]; CASP9 [PMID 22002103]; CASR [PMID 10640419, 11054866, 17041782, 19781536, 21562303, 29803841]; CAT [PMID 7491977, 9825118, 10899936, 11181820, 11297530, 11329530 and 106 more]; CAV1 [PMID 9388267, 9706149, 9755104, 10811113, 10828028, 12606818 and 6 more]; CAV3 [PMID 10640419, 11054866, 19221014, 21294223, 29803841, 35385781]; CCAR1 [PMID 21903591, 30769864]; CCL11 [PMID 1313429, 1708307, 3919143, 7683662, 7750573, 8125934 and 46 more]; CCL13 [PMID 10640419, 10984371, 11054866, 29803841]; CCL2 [PMID 10640419, 10984371, 11054866, 16771778, 29803841]; CCL5 [PMID 10640419, 10984371, 11054866, 12797483, 16124896, 17888894 and 6 more]; CCL7 [PMID 10640419, 10984371, 11054866, 29803841]; CCND1 [PMID 16954443]; CCR10 [PMID 10640419, 11054866, 12055238, 29803841]; CCR4 [PMID 10640419, 11054866, 12055238, 29803841]; CCR8 [PMID 10640419, 11054866, 12055238, 29803841].
PTK2 has its state changed by CCR9 [PMID 10640419, 11054866, 12055238, 29803841]; CD247 [PMID 1883394, 8125934, 9846481, 10583594, 10677043, 11287959 and 13 more]; CD28 [PMID 9388267, 9706149, 9755104, 10640419, 10811113, 10828028 and 17 more]; CD36 [PMID 22976841, 27413105, 29601859, 35380827]; CD3D [PMID 1883394, 8125934, 9846481, 10583594, 10677043, 11287959 and 13 more]; CD3E [PMID 1883394, 8125934, 9846481, 10583594, 10677043, 11287959 and 13 more]; CD3G [PMID 1883394, 8125934, 9846481, 10583594, 10677043, 11287959 and 13 more]; CD40LG [PMID 16124896, 17888894, 19464277, 22295117, 22440610, 22710416 and 3 more]; CD44 [PMID 17879260]; CDH13 [PMID 16946128, 17680010, 19573573, 22273695, 24139157, 26989813 and 2 more]; CDKN1A [PMID 15905168, 16909308, 21617849, 26687534]; CES1 [PMID 16704987, 17019711, 18499340, 18636160, 19540902, 19720122 and 4 more]; CES2 [PMID 8930175, 10534122, 11590188, 11716702, 11751522, 12171891 and 16 more]; CETP [PMID 35385781]; CGA [PMID 9860891, 11335189, 11583108, 11875334, 12387416, 12402979 and 64 more]; CGB3 [PMID 8263139, 9860891, 11335189, 11583108, 11875334, 12387416 and 73 more]; CGB5 [PMID 8263139, 9860891, 11335189, 11583108, 11875334, 12387416 and 73 more]; CGB8 [PMID 8263139, 9860891, 11335189, 11583108, 11875334, 12387416 and 73 more]; CHRM1 [PMID 10640419, 11054866, 12456425, 29803841]; CHRNA7 [PMID 10640419, 10728402, 11054866, 17498763, 19135123, 21051662 and 2 more]; CHRNB2 [PMID 10640419, 11054866, 21715663, 29803841]; CITED2 [PMID 21660965]; CLDN3 [PMID 16672322, 23053666, 25542178, 25562835]; CLDN4 [PMID 16672322, 23053666, 25542178, 25562835]; CNR1 [PMID 10422789, 11730719, 12826277, 17953657, 27429655].
PTK2 has its state changed by CNR2 [PMID 12826277, 17558435, 27429655]; COMT [PMID 9860891, 11335189, 11583108, 11875334, 12387416, 12402979 and 51 more]; COQ8A [PMID 18319072, 24732427]; CP [PMID 11488593, 12572680, 16322078, 16337876, 17263905, 17872449 and 6 more]; CPD [PMID 9388267, 9706149, 9755104, 10811113, 10828028, 12606818 and 5 more]; CPS1 [PMID 9388267, 9706149, 9755104, 10811113, 10828028, 12606818 and 5 more]; CRH [PMID 12826277, 17170093, 20702571, 21933904, 23482746]; CRHR1 [PMID 12826277, 20702571]; CSF1 [PMID 8193360, 9388267, 9706149, 9755104, 10811113, 10828028 and 7 more]; CSF1R [PMID 7884313, 9388267, 9706149, 9755104, 10811113, 10828028 and 5 more]; CSF2 [PMID 8193360, 9388267, 9706149, 9755104, 10811113, 10828028 and 61 more]; CSF3 [PMID 9018096, 9734658, 10428472, 10673743, 10721769, 11027660 and 100 more]; CTSD [PMID 17116725]; CTSL [PMID 9766529, 17520061, 18226606, 18316066, 22260869, 23968587 and 3 more]; CX3CL1 [PMID 18292196, 21933904, 23482746]; CXCL10 [PMID 1313429, 1708307, 3919143, 7683662, 7750573, 8125934 and 38 more]; CXCL12 [PMID 10640419, 10753828, 10984371, 11054866, 11369622, 11872090 and 3 more]; CXCL2 [PMID 10640419, 11054866, 21271225, 25833952, 29803841]; CXCL5 [PMID 10640419, 11054866, 25833952, 29803841]; CXCL8 [PMID 10640419, 10984371, 11054866, 11298490, 12140745, 14660655 and 16 more]; CXCL9 [PMID 1313429, 1708307, 3919143, 7683662, 7750573, 8125934 and 39 more]; CXCR1 [PMID 10640419, 11054866, 11298490, 12055238, 29803841]; CXCR2 [PMID 10640419, 11054866, 11298490, 25833952, 29803841]; CXCR3 [PMID 1313429, 1708307, 3919143, 7683662, 7750573, 8125934 and 40 more]; CXCR4 [PMID 10640419, 10753828, 11054866, 11369622, 12055238, 12590707 and 2 more].
PTK2 has its state changed by CXCR5 [PMID 10640419, 11054866, 12055238, 29803841]; CYCS [PMID 20638373, 22951949, 23416140]; CYP11A1 [PMID 11502818, 15819722, 21933904, 23482746]; CYP17A1 [PMID 16702327, 19935713, 21427057, 22700542]; CYP19A1 [PMID 9435150, 9860891, 11335189, 11583108, 11875334, 12387416 and 61 more]; CYP1A1 [PMID 9860891, 11181820, 11329530, 11335189, 11583108, 11681415 and 143 more]; CYP1A2 [PMID 1302044, 11181820, 11329530, 11403899, 11681415, 12005112 and 117 more]; CYP1B1 [PMID 11403899, 11681415, 12791511, 15276085, 15479032, 16118406 and 30 more]; CYP26A1 [PMID 11369141, 12431242, 14519626, 15688020, 16168621, 16196285 and 20 more]; CYP26B1 [PMID 11369141, 12431242, 14519626, 15688020, 16168621, 16196285 and 20 more]; CYP27A1 [PMID 8078928, 8443234, 8496670, 9215552, 9660774, 11408283 and 16 more]; CYP27B1 [PMID 16494812, 21542014, 21933904, 26704532]; CYP2A6 [PMID 10568827, 10616189, 10668854, 10779637, 10891390, 10999944 and 58 more]; CYP2B6 [PMID 12488541, 15064155, 16243959, 16699520, 16946128, 17680010 and 23 more]; CYP2C18 [PMID 16243959, 16699520]; CYP2C19 [PMID 9714305, 9860891, 11335189, 11504702, 11583108, 11803030 and 78 more]; CYP2C8 [PMID 16243959, 16699520]; CYP2C9 [PMID 11181820, 11329530, 12177198, 12472888, 12642403, 14505808 and 56 more]; CYP2D6 [PMID 10534122, 11181820, 11329530, 11590188, 12140745, 12177198 and 99 more]; CYP2E1 [PMID 1302044, 9388267, 9706149, 9755104, 10498651, 10573527 and 97 more]; CYP3A4 [PMID 11181820, 11329530, 11504702, 11803030, 12140745, 12177198 and 104 more]; CYP3A5 [PMID 12140745, 14660655, 15816534, 16124896, 16243959, 16699520 and 17 more]; CYP3A7 [PMID 15985487, 16243959, 16699520, 22700542]; CYP46A1 [PMID 14640697, 17873880, 19286353]; CYP4A11 [PMID 11181820, 11329530, 12177198, 12472888, 12642403, 14505808 and 51 more].
PTK2 has its state changed by CYP7A1 [PMID 2407297, 2744357, 10809780, 12029625, 12815072, 15696852 and 4 more]; CYSLTR1 [PMID 8014876, 9934474, 10391245, 10462554, 10509933, 10640419 and 8 more]; CYSLTR2 [PMID 10640419, 11054866, 11093801, 29803841]; DCXR [PMID 11181820, 11329530, 12177198, 12472888, 12642403, 14505808 and 49 more]; DDAH2 [PMID 9388267, 9706149, 9755104, 10811113, 10828028, 12606818 and 12 more]; DDC [PMID 11445284, 16715183, 17869084, 19343037, 20305681, 21237187 and 1 more]; DDIT3 [PMID 25568320, 29981725]; DEK [PMID 12140745, 14660655, 17065336, 17309078, 17640567, 18594523 and 16 more]; DFFB [PMID 16124896, 17888894, 19464277, 22440610, 22710416, 23660334 and 2 more]; DHCR24 [PMID 23042211, 35385781]; DHCR7 [PMID 15896653, 16446309, 35385781]; DHFR [PMID 21310277, 23219837, 25841994, 31447676]; DIABLO [PMID 20045437]; DISC1 [PMID 17136323, 18194434, 19410601, 22987761, 23377617, 26754951]; DLL4 [PMID 27334972]; DOCK1 [PMID 25586182]; DRD1 [PMID 12826277]; DRD2 [PMID 12826277, 17958328]; DUSP1 [PMID 12837940, 16396944, 21911040]; EDN1 [PMID 9388267, 9706149, 9755104, 10100047, 10640419, 10811113 and 12 more]; EGF [PMID 1502195, 10640419, 10806474, 11054866, 11527950, 12107073 and 25 more]; EGFR [PMID 10806474, 15090535, 16239258, 16835357, 19369195, 19625624 and 9 more]; EGR1 [PMID 12517959, 16124896, 17888894, 19464277, 21271225, 22440610 and 3 more]; EIF4E [PMID 25923732]; ELANE [PMID 10843967, 11919081, 16124896, 17888894, 19464277, 22440610 and 3 more].
PTK2 has its state changed by ELMO1 [PMID 25586182]; EP300 [PMID 30958996]; EPO [PMID 12140745, 12200812, 14660655, 16124896, 17640567, 17888894 and 9 more]; ERBB2 [PMID 1313429, 1708307, 3919143, 7683662, 7750573, 8125934 and 35 more]; ESR1 [PMID 9388267, 9706149, 9755104, 9860891, 10811113, 10828028 and 99 more]; ESR2 [PMID 12826277, 16124896, 17888894, 19464277, 19766106, 20463317 and 4 more]; ESRRA [PMID 9860891, 11335189, 11583108, 11875334, 12387416, 12402979 and 51 more]; F2 [PMID 2125206, 8408661, 9388267, 9706149, 9755104, 10640419 and 22 more]; F2R [PMID 21933904, 22207716, 23482746]; F2RL1 [PMID 10640419, 11054866, 16793902, 17571167, 29803841]; F2RL3 [PMID 10640419, 11054866, 16702038, 21933904, 22207716, 23482746 and 1 more]; FADD [PMID 16723733, 19720122]; FADS1 [PMID 16704987, 19540902, 19720122, 23266427]; FAM66C [PMID 17065336, 17309078, 18973755, 19767878, 19892008, 20224876 and 9 more]; FAS [PMID 15958570, 16164824, 16734620, 17056233]; FASLG [PMID 17574045]; FDFT1 [PMID 17483544, 35385781]; FGF19 [PMID 21127259, 22268002, 30996006, 35385781]; FGF20 [PMID 12360478, 12837940, 16396944]; FGF21 [PMID 15902306, 17065336, 17309078, 18973755, 19767878, 19892008 and 9 more]; FGF23 [PMID 15264182, 15917335, 16020653, 21933904]; FGF8 [PMID 9860891, 11335189, 11583108, 11875334, 12387416, 12402979 and 50 more]; FGF9 [PMID 9860891, 11335189, 11583108, 11875334, 12387416, 12402979 and 54 more]; FGFR4 [PMID 15750181, 21127259]; FLG [PMID 12927354, 19720108, 23360888, 24380925, 24706461, 28571686].
PTK2 has its state changed by FLOT1 [PMID 19022359, 22245848, 22669515]; FLOT2 [PMID 19022359, 22245848, 22669515]; FN1 [PMID 11476890, 12087088, 16124896, 16919435, 17395008, 17888894 and 5 more]; FOLR1 [PMID 19732866, 23219837, 25841994, 31447676]; FSHB [PMID 8263139, 9860891, 11335189, 11583108, 11875334, 12387416 and 84 more]; FSHR [PMID 12826277]; FTH1 [PMID 16124896, 17888894, 18931039, 19464277, 22440610, 22710416 and 2 more]; G3BP1 [PMID 17065336, 17309078, 18973755, 19767878, 19892008, 20224876 and 9 more]; GADD45G [PMID 16124896, 17888894, 19464277, 22440610, 22710416, 23313378 and 2 more]; GC [PMID 6894152, 21933904]; GCG [PMID 12826277, 25191754]; GCLC [PMID 11673643, 12140745, 12504668, 14660655, 15254339, 16124896 and 64 more]; GCLM [PMID 9388267, 9706149, 9755104, 10811113, 10828028, 12140745 and 25 more]; GDF9 [PMID 9860891, 11335189, 11583108, 11875334, 12387416, 12402979 and 51 more]; GDNF [PMID 10208419, 12213621, 15657578, 16153436, 17136323, 18194434 and 3 more]; GEMIN4 [PMID 16946128, 17680010, 19573573, 22273695, 24139157, 26989813 and 1 more]; GH1 [PMID 16715183, 17311540, 17324600, 19343037, 20305681, 21237187 and 1 more]; GHRH [PMID 12826277, 22308467]; GHRL [PMID 31381934]; GIP [PMID 12826277, 25191754]; GIPR [PMID 12826277, 25191754]; GJB1 [PMID 23747833]; GJB2 [PMID 23747833]; GLP1R [PMID 12826277, 25191754]; GLRX3 [PMID 16124896, 17888894, 19464277, 22440610, 22710416, 23660334 and 1 more].
PTK2 has its state changed by GNAL [PMID 12826277, 15598656]; GNAS [PMID 11895442, 12826277, 15598656]; GNRH1 [PMID 19261682, 21933904, 23482746]; GPBAR1 [PMID 10640419, 11054866, 12826277, 17963371, 23022524, 29803841]; GPER1 [PMID 32325111]; GPX1 [PMID 8824885, 11181820, 11329530, 11502879, 12177198, 12472888 and 51 more]; GPX4 [PMID 15496407]; GRB14 [PMID 16946128, 17680010, 19573573, 22273695, 24139157, 26989813 and 2 more]; GSK3B [PMID 12140745, 14660655, 17640567, 18594523, 21300145, 25246272 and 1 more]; GSN [PMID 14975756, 15213223]; GSS [PMID 12140745, 14660655, 16823075, 17640567, 18487201, 18594523 and 2 more]; GSTA1 [PMID 12140745, 14660655, 16823075, 16890185, 17264767, 17640567 and 9 more]; GSTA3 [PMID 18426392, 21933904, 23482746, 23650189]; GSTM1 [PMID 12140745, 14660655, 15276415, 16823075, 17264767, 17640567 and 12 more]; GSTM2 [PMID 10905636, 12837940, 16396944]; GSTM3 [PMID 10905636, 12837940, 16396944]; GSTO1 [PMID 9766529, 12928150, 16930657, 17520061, 18226606, 18316066 and 9 more]; GSTO2 [PMID 15276415, 19465042, 23994116, 32650499]; GSTP1 [PMID 12826271, 14599462, 14609740, 16388830, 16823075, 16946128 and 22 more]; GSTT1 [PMID 15276415, 15826604, 15935803, 16823075, 19465042, 19515364 and 6 more]; H2AX [PMID 30769864]; HAS2 [PMID 11318944, 17879260]; HBB [PMID 16124896, 17888894, 19464277, 22440610, 22710416, 23660334 and 2 more]; HBEGF [PMID 10806474, 15090535, 16124896, 16239258, 16835357, 17888894 and 10 more]; HCAR2 [PMID 11369141, 12431242, 12826277, 14519626, 15688020, 16168621 and 23 more].
PTK2 has its state changed by HCAR3 [PMID 10640419, 11054866, 11369141, 12431242, 12826277, 14519626 and 25 more]; HECTD4 [PMID 28212632, 28903495, 30738203]; HFE [PMID 16051694, 16823846, 25003661, 25963508, 27375190, 28025122]; HGF [PMID 7529876, 16782899, 17574028, 20802513, 24480479]; HIF1A [PMID 12837940, 16396944, 20042640]; HK2 [PMID 18772588]; HLA-DRB1 [PMID 1883394, 8125934, 9388267, 9706149, 9755104, 9846481 and 22 more]; HMGA2 [PMID 28830677]; HMGCR [PMID 23063590, 35385781]; HMGN5 [PMID 28914995]; HMOX1 [PMID 9388267, 9706149, 9755104, 10811113, 10828028, 11369141 and 58 more]; HNF1B [PMID 17065336, 17309078, 18973755, 19767878, 19892008, 20224876 and 9 more]; HPGD [PMID 12837940, 16396944, 19584167]; HRAS [PMID 14971653, 15966574, 16124896, 16166740, 17888894, 19459161 and 13 more]; HRH1 [PMID 2419744, 10640419, 11054866, 11238657, 12826277, 19443731 and 2 more]; HRH2 [PMID 9187264, 9681472, 12065605, 12826277, 17273750, 20127008]; HRH4 [PMID 10640419, 11054866, 11181941, 17507084, 29803841]; HSD11B1 [PMID 14976352, 16432164, 16573382, 19728331, 21146893, 21453287 and 1 more]; HSD17B1 [PMID 9860891, 11335189, 11583108, 11875334, 12387416, 12402979 and 53 more]; HSD17B12 [PMID 9860891, 11335189, 11583108, 11875334, 12387416, 12402979 and 53 more]; HSD17B2 [PMID 9860891, 11335189, 11583108, 11875334, 12387416, 12402979 and 53 more]; HSD17B4 [PMID 9860891, 11335189, 11583108, 11875334, 12387416, 12402979 and 52 more]; HSD17B7 [PMID 9860891, 11335189, 11583108, 11875334, 12387416, 12402979 and 52 more]; HSD3B1 [PMID 16054388, 21933904, 23482746]; HSF1 [PMID 22496356].
PTK2 has its state changed by HSPA1A [PMID 19041363, 19874837, 20624995, 22051199, 23318731, 24685774 and 3 more]; HSPA1B [PMID 12107073, 15966574, 16513158, 22523284, 23377617, 27488460 and 1 more]; HSPA5 [PMID 20138251, 25720493]; HSPD1 [PMID 16124896, 17888894, 19464277, 20351780, 22440610, 22710416 and 2 more]; HTATIP2 [PMID 16799960]; HTN3 [PMID 11181820, 11329530, 12177198, 12472888, 12642403, 14505808 and 49 more]; HTR1A [PMID 11356925, 12826277, 20580787]; HTR1B [PMID 11134654, 12826277]; HTR1D [PMID 17203304, 24650663]; HTR7 [PMID 10720076, 12826277, 14578406, 19509219]; IAPP [PMID 11181820, 11329530, 12177198, 12472888, 12642403, 14505808 and 49 more]; IFI6 [PMID 15685448]; IFNA1 [PMID 10568827, 10779637, 10891390, 12107073, 12414664, 12934351 and 26 more]; IFNA13 [PMID 10568827, 10779637, 10891390, 12107073, 12414664, 12934351 and 26 more]; IFNB1 [PMID 16124896, 16826196, 17888894, 18608205, 19464277, 22440610 and 3 more]; IFNG [PMID 1883394, 8125934, 9388267, 9706149, 9755104, 9846481 and 131 more]; IGF1 [PMID 1332906, 9860891, 10567913, 11181820, 11329530, 11335189 and 142 more]; IGF2 [PMID 9860891, 11335189, 11583108, 11875334, 12387416, 12402979 and 52 more]; IGFBP3 [PMID 16000583]; IL10 [PMID 7582491, 12548226, 12837940, 16396944]; IL13 [PMID 11181820, 11329530, 12177198, 12472888, 12642403, 14505808 and 49 more]; IL18 [PMID 16124896, 17888894, 19464277, 19561311, 22440610, 22710416 and 2 more]; IL1A [PMID 1502195, 8218930, 9278552, 9388267, 9706149, 9755104 and 18 more]; IL1B [PMID 1502195, 1515551, 7519435, 7582491, 8903404, 8904084 and 146 more]; IL1F10 [PMID 16946128, 17680010, 19573573, 22273695, 24139157, 26989813 and 2 more].
PTK2 has its state changed by IL1RN [PMID 16946128, 17680010, 19573573, 22273695, 24139157, 26989813 and 2 more]; IL4 [PMID 9388267, 9706149, 9755104, 10811113, 10828028, 11861792 and 17 more]; IL5 [PMID 9388267, 9706149, 9755104, 10811113, 10828028, 12606818 and 13 more]; IL6 [PMID 11933051, 12107073, 12690112, 15966574, 16124896, 16513158 and 34 more]; ING4 [PMID 21052098]; INS [PMID 2173694, 3511099, 7956951, 8725009, 8895337, 9388267 and 119 more]; IRS1 [PMID 10591678, 35385781]; ITGB1 [PMID 7532550, 8634433, 10521801, 11478803, 12794117, 16782899 and 1 more]; ITGB3 [PMID 7510708, 7527052, 8634433, 9182576, 10196194, 10807867 and 10 more]; ITPK1 [PMID 12925536]; ITPR1 [PMID 10640419, 11054866, 17241155, 29803841]; KAT5; KCND2 [PMID 17065336, 17309078, 18973755, 19767878, 19892008, 20224876 and 9 more]; KCNN4 [PMID 10640419, 11054866, 14985237, 29803841]; KCNQ1 [PMID 16946128, 17680010, 19573573, 22273695, 24139157, 26989813 and 2 more]; KDR [PMID 7529876, 9182576, 10640419, 11054866, 11696015, 12391143 and 6 more]; KEAP1 [PMID 12140745, 14660655, 17640567, 18594523, 21300145, 21972102]; KHK [PMID 16124896, 17888894, 19158351, 19464277, 22440610, 22710416 and 2 more]; KLF4 [PMID 12140745, 14660655, 17640567, 18594523, 21300145, 21833590]; KNG1 [PMID 9388267, 9706149, 9755104, 10535458, 10640419, 10811113 and 11 more]; KRAS [PMID 24045185]; LAT2 [PMID 16124896, 17888894, 19464277, 22440610, 22710416, 23660334 and 2 more]; LDHA [PMID 16124896, 17888894, 19464277, 20133848, 22440610, 22710416 and 2 more]; LDLR [PMID 12107554, 12477733, 16477808, 18590702, 35385781]; LEP [PMID 9312173, 9388267, 9706149, 9755104, 10811113, 10828028 and 32 more].
PTK2 has its state changed by LEPR [PMID 19849856, 21933904, 23482746]; LGALS1 [PMID 16124896, 17888894, 19464277, 20695460, 22440610, 22710416 and 2 more]; LGALS3 [PMID 16124896, 17888894, 19464277, 22440610, 22710416, 23660334 and 3 more]; LHB [PMID 6430271, 8263139, 9860891, 11335189, 11583108, 11875334 and 70 more]; LHCGR [PMID 12826277]; LIF; LIG4 [PMID 18508926]; LPL [PMID 17065336, 17309078, 18973755, 19767878, 19892008, 20224876 and 9 more]; LRAT [PMID 16531423, 17618090, 17942326, 18316031]; LRRK2; LSS [PMID 11435898, 18247327, 20435043, 21106941, 31436044]; LTF [PMID 16168621]; MAOA [PMID 18405062, 24650663, 26686552, 28289825]; MAOB [PMID 26686552, 28289825]; MAP2K4 [PMID 10075725, 16124896, 16707465, 17888894, 19464277, 22440610 and 3 more]; MAP3K5 [PMID 10075725, 21815648]; MAPK1 [PMID 14636584, 19272169]; MAPK3 [PMID 14636584, 19272169]; MAPK8 [PMID 10075725, 20534739, 20799280]; MAPK9 [PMID 20799280]; MCL1 [PMID 15611089, 21138867]; MCOLN1 [PMID 12107073, 15966574, 20864526, 22523284, 23377617, 27488460 and 1 more]; MFGE8; MFN2 [PMID 16124896, 17888894, 19464277, 22440610, 22710416, 23660334 and 2 more]; MGAT5 [PMID 16411021].
PTK2 has its state changed by MIR107 [PMID 31778666]; MIR125A [PMID 33952798, 35385781]; MIR126 [PMID 24107596]; MIR149 [PMID 16946128, 17680010, 19573573, 22273695, 24139157, 26989813 and 2 more]; MIR15A [PMID 21056550]; MIR16-1 [PMID 21056550]; MIR182 [PMID 12107073, 15966574, 22045813, 22523284, 23377617, 27488460 and 1 more]; MIR183 [PMID 12107073, 15966574, 22045813, 22523284, 23377617, 27488460 and 1 more]; MIR203A [PMID 23737871]; MIR212 [PMID 29611404]; MIR22 [PMID 28161397]; MIR23B [PMID 17065336, 17309078, 18973755, 19767878, 19892008, 20224876 and 9 more]; MIR33B [PMID 25725129]; MIR34A [PMID 35085590]; MIR384 [PMID 26864693]; MIR497 [PMID 16124896, 17888894, 19464277, 21878650, 22440610, 22710416 and 2 more]; MIR6862-1 [PMID 33414358]; MIR96 [PMID 12107073, 15966574, 22045813, 22523284, 23377617, 27488460 and 1 more]; MLH1 [PMID 15831465]; MPO [PMID 1666626, 11504702, 11803030, 12140745, 14660655, 15816534 and 21 more]; MSI1 [PMID 29486283]; MSR1 [PMID 20372816, 35385781]; MT1A [PMID 15254339, 16291239, 16478757, 16635015, 16728380, 16780805 and 18 more]; MT1B [PMID 16402917]; MT1M [PMID 16823075, 22233731].
PTK2 has its state changed by MT2A [PMID 14975756, 15254339, 16124896, 16402917, 16478757, 16635015 and 31 more]; MT3 [PMID 19767621]; MT4 [PMID 16823075, 19515364]; MTHFR [PMID 7647779, 16621645, 16672322, 16690736, 16715183, 17115185 and 12 more]; MTR [PMID 15276415, 19465042, 23994116, 28889078]; MUC1 [PMID 15331178, 15688368, 16361572, 19715609, 25634538, 27334972 and 2 more]; MVK [PMID 12477733, 15200425, 16470222, 18766339, 24073415, 35385781]; MYC [PMID 12140745, 12226097, 14660655, 16124896, 17628013, 17640567 and 9 more]; MYL2 [PMID 28212632, 28903495, 30738203]; MYLK; N6AMT1 [PMID 21193388, 29774349, 30262279]; NAMPT [PMID 9860891, 11335189, 11583108, 11875334, 12387416, 12402979 and 61 more]; NAT1 [PMID 22687995, 25156213]; NAT2 [PMID 16946128, 17065336, 17309078, 17680010, 18973755, 19573573 and 16 more]; NBDY [PMID 12107073, 15966574, 22523284, 23377617, 23720494, 27488460 and 1 more]; NCF1 [PMID 16124896, 17888894, 19464277, 21742780, 22440610, 22710416 and 2 more]; NCF2 [PMID 16124896, 17888894, 19464277, 22440610, 22532027, 22710416 and 2 more]; NDFIP1 [PMID 26300475]; NFE2L1 [PMID 16124896, 17888894, 19464277, 22440610, 22710416, 23660334 and 2 more]; NFE2L2 [PMID 11287661, 12140745, 14660655, 15993848, 16124896, 17640567 and 27 more]; NFKBIA [PMID 16024638]; NGB [PMID 12107073, 15966574, 16124896, 17888894, 19154338, 19464277 and 9 more]; NGF [PMID 24244623, 29407470]; NGFR [PMID 24244623]; NNMT [PMID 12140745, 14660655, 17640567, 18594523, 21300145, 31909875].
PTK2 has its state changed by NOG [PMID 20639315, 21933904, 23482746]; NOS1 [PMID 9388267, 9706149, 9755104, 10206825, 10811113, 10828028 and 8 more]; NOS2 [PMID 8975779, 9288130, 9388267, 9441900, 9706149, 9743513 and 76 more]; NOS3 [PMID 9388267, 9706149, 9755104, 10811113, 10828028, 10956627 and 20 more]; NOX1 [PMID 16124896, 17888894, 19464277, 22307971, 22440610, 22710416 and 2 more]; NOX4 [PMID 16124896, 17888894, 19464277, 22433871, 22440610, 22710416 and 4 more]; NOX5 [PMID 9388267, 9706149, 9755104, 10811113, 10828028, 12606818 and 5 more]; NPC1 [PMID 10766178, 12780785, 16174794, 17699722, 17965967, 19698806 and 1 more]; NPPB [PMID 16333235, 17136323, 20339970]; NQO1 [PMID 9343371, 9388267, 9706149, 9755104, 10811113, 10828028 and 73 more]; NR0B2 [PMID 17065336, 17309078, 18973755, 19767878, 19892008, 20224876 and 9 more]; NR1H4 [PMID 30996006, 35385781]; NR1I2 [PMID 17065336, 17309078, 18973755, 19767878, 19892008, 20224876 and 10 more]; NR1I3 [PMID 16124896, 17888894, 19464277, 22440610, 22710416, 23660334 and 2 more]; NR5A1 [PMID 20045459, 21933904, 23482746]; NRF1 [PMID 16124896, 17888894, 19464277, 21401886, 22440610, 22710416 and 2 more]; NUPR1 [PMID 16822955, 17065336, 17309078, 18973755, 19767878, 19892008 and 9 more]; ODC1 [PMID 16124896, 17888894, 19464277, 21523861, 22440610, 22710416 and 2 more]; OR1D2 [PMID 10640419, 11054866, 21454470, 29803841]; OTUB1 [PMID 11488593, 12140745, 14660655, 16322078, 16337876, 17263905 and 11 more]; P2RX3 [PMID 10640419, 11054866, 12694404, 29803841]; P2RX7 [PMID 10640419, 11054866, 29803841]; P2RY1 [PMID 10640419, 11054866, 12694404, 29803841]; P2RY2 [PMID 10640419, 11054866, 29803841]; P2RY4 [PMID 10640419, 11054866, 12694404, 29803841].
PTK2 has its state changed by PAEP [PMID 15852231, 21933904, 23482746]; PAFAH1B1 [PMID 10640419, 11054866, 15001556, 29803841]; PAFAH2 [PMID 12406338]; PAK1 [PMID 12855698, 16124896, 17888894, 19464277, 22440610, 22710416 and 2 more]; PAPPA [PMID 20130263, 21933904, 23482746]; PARK7 [PMID 12140745, 14660655, 17640567, 18331584, 18594523, 21300145]; PARP1 [PMID 11886524, 21990073, 24650663]; PDE4B [PMID 12826277]; PDGFA [PMID 12837940, 16124896, 16396944, 17888894, 19201774, 19464277 and 4 more]; PDGFB [PMID 10640419, 11054866, 11710721, 16124896, 17888894, 19464277 and 8 more]; PDGFRB [PMID 12140745, 14660655, 16124896, 17640567, 17888894, 18594523 and 12 more]; PEBP1 [PMID 12826277, 26670611]; PIF1 [PMID 37183367]; PIK3CA [PMID 7510708, 7527052, 8634433, 9388267, 9706149, 9755104 and 10 more]; PIK3R1 [PMID 7510708, 7527052, 8634433, 10196194, 10807867, 16124896 and 7 more]; PINK1 [PMID 16124896, 17888894, 19464277, 20547144, 22440610, 22710416 and 2 more]; PKD1 [PMID 10640419, 11054866, 15001556, 29803841]; PKD2 [PMID 10640419, 11054866, 15001556, 29803841]; PKM [PMID 17065336, 17309078, 18973755, 19767878, 19892008, 20224876 and 9 more]; PLA2G1B [PMID 10640419, 11054866, 15528384, 29803841]; PLA2G5 [PMID 9495842, 16704987, 19540902, 19720122, 23266427]; PLD1 [PMID 12837940, 16396944, 17640750]; PLD2 [PMID 12837940, 16118212, 16396944, 17640750, 35385781]; PLK1 [PMID 20655883]; PMAIP1 [PMID 21518486].